NAD(+) biosynthesis in Clostridium botulinum (strain Langeland / NCTC 10281 / Type F)

Class: Cofactor biosynthesis

Sub-pathway: deamido-NAD(+) from nicotinate D-ribonucleotide
Step 1 of 1: Probable nicotinate-nucleotide adenylyltransferase, gene nadD (CLI_3038), UniProt A7GHK0, EC 2.7.7.18
  nicotinate beta-D-ribonucleotide + ATP + H(+) = deamido-NAD(+) + diphosphate [RHEA:22860]
  Evidence for the pathway: by sequence model
